CCNO: pathway-derived functional interactions
Reactome functional interaction network. Organism: Homo sapiens.

- CCNO is acted on by [expression control] E2F1.